The Oncogenic Action of D-2-Hydroxyglutarate in Hydroxyglutaric aciduria
Source: PathBank, through Pathway Commons. Organism: Homo sapiens.
These relations were computed from reaction records, so a cited paper may support only one of the underlying steps.

Relations between its molecules:
ACO1 catalyses a step that precedes the step catalysed by IDH1 [PMID 1946430, 2172968, 8041788, 8087205, 9866202, 10419470 and 8 more]; IDH2 [PMID 11969, 2172968, 8087205, 8187868, 9866202, 12234803 and 1 more]; IDH3A, IDH3B, IDH3G.
ACO2 catalyses a step that precedes the step catalysed by ACO1; IDH1 [PMID 8087205, 9630632, 9866202, 15173171, 16489927]; IDH2 [PMID 11969, 1052766, 1946331, 8087205, 8187868, 9630632 and 13 more]; IDH3A, IDH3B, IDH3G [PMID 1052766, 1946331, 4336621, 10419470, 10601238, 14555658 and 8 more].
CS catalyses a step that precedes the step catalysed by ACO1 [PMID 106132, 1946430]; ACO2 [PMID 106132, 1052766, 1946331, 6824331, 9630632, 9792662 and 10 more]; DHTKD1 [PMID 2188967, 6824331, 9727038, 9792662, 9809442, 11752427 and 4 more]; DLAT [PMID 3174635, 6824331, 9045657, 9792662, 9809442, 16049940 and 3 more]; DLD [PMID 106132, 1429740, 1542694, 2188967, 2914958, 3174635 and 24 more]; DLST [PMID 106132, 1542694, 2188967, 6824331, 8076640, 9727038 and 12 more]; PDHA1, PDHB [PMID 3174635, 6824331, 9045657, 9792662, 9809442, 9933076 and 7 more]; SUCLG1, SUCLG2 [PMID 9765291, 9933076, 13783048, 16006620].
DHTKD1 catalyses a step that precedes the step catalysed by SUCLG1, SUCLG2.
DLAT catalyses a step that precedes the step catalysed by CS [PMID 3174635, 6824331, 9045657, 9792662, 9809442, 16049940 and 3 more].
DLD catalyses a step that precedes the step catalysed by CS [PMID 3174635, 6824331, 9045657, 9792662, 9809442, 9933076 and 7 more]; SUCLG1 [PMID 1542694, 8076640, 9765290, 9765291, 10727444, 11477096 and 8 more]; SUCLG2 [PMID 1542694, 8076640, 9765290, 9765291, 10727444, 11477096 and 7 more].
DLST catalyses a step that precedes the step catalysed by SUCLG1 [PMID 1542694, 8076640, 9765290, 9765291, 10727444, 11477096 and 8 more]; SUCLG2 [PMID 1542694, 8076640, 9765290, 9765291, 10727444, 11477096 and 7 more].
FH catalyses a step that precedes the step catalysed by MDH1 [PMID 409634, 6625603, 9933076, 15565635]; SDHA, SDHB, SDHC, SDHD [PMID 6945861, 16774737, 17111171, 17111172].
GLS2 catalyses a step that precedes the step catalysed by GLUD1 [PMID 429360, 3214421, 10620514, 11015561, 11903050, 12054821].
GLUD1 catalyses a step that precedes the step catalysed by D2HGDH, DHTKD1, DLD, DLST, IDH1, L2HGDH.
IDH1 catalyses a step that precedes the step catalysed by ACO2 [PMID 8087205, 9866202, 16489927]; D2HGDH, GLUD1, L2HGDH; IDH2 [PMID 8187868, 9866202, 10521434, 12234803, 16489927].
IDH2 catalyses a step that precedes the step catalysed by ACO1 [PMID 8087205, 8187868, 9866202, 12234803, 16489927]; ACO2 [PMID 8087205, 8187868, 9866202, 10419470, 12234803, 16489927 and 2 more]; D2HGDH, L2HGDH; GLUD1 [PMID 429360, 11278619, 11903050, 12054821, 12207025, 14832224 and 3 more].
Each of IDH3A, IDH3B, IDH3G catalyses a step that precedes the step catalysed by DHTKD1; DLD, DLST [PMID 1542694, 4336621, 10601238, 11477096, 14555658, 16737955 and 8 more].
MDH1 catalyses a step that precedes the step catalysed by CS; FH [PMID 9933076, 15565635].
MPC1 catalyses a step that precedes the step catalysed by DLAT, DLD, PDHA1, PDHB [PMID 4822737, 11945601, 12651851, 21908116, 22628558, 25748677 and 5 more]; PC [PMID 4822737, 4826475, 9585002, 9597748, 10229653, 11945601 and 14 more].
PC catalyses a step that precedes the step catalysed by CS [PMID 106132, 4826475, 6548474, 6824331, 9585002, 9597748 and 13 more]; MDH1.
Each of PDHA1, PDHB catalyses a step that precedes the step catalysed by CS [PMID 3174635, 6824331, 9045657, 9792662, 9809442, 9933076 and 7 more].
Each of SDHA, SDHB, SDHC, SDHD catalyses a step that precedes the step catalysed by FH [PMID 6945861, 8200987, 8682198, 14249115, 14946179, 15652751 and 15 more]; SUCLG1, SUCLG2 [PMID 6945861, 9765291].
SUCLG1 catalyses a step that precedes the step catalysed by DHTKD1 [PMID 2188967, 9727038, 9765290, 9765291, 10727444, 11752427 and 6 more]; DLAT [PMID 3174635, 9045657, 9765290, 9765291, 10727444, 13181903 and 5 more]; DLD [PMID 1429740, 1542694, 2188967, 2914958, 3174635, 7918575 and 23 more]; DLST [PMID 1542694, 2188967, 8076640, 9727038, 9765290, 9765291 and 13 more]; PDHA1, PDHB [PMID 3174635, 9045657, 9765290, 9765291, 10727444, 12372595 and 8 more]; SDHA, SDHB, SDHC, SDHD [PMID 6945861, 8682198, 9765290, 9765291, 10727444, 13181903 and 17 more].
SUCLG2 catalyses a step that precedes the step catalysed by DHTKD1 [PMID 2188967, 9727038, 9765290, 9765291, 10727444, 11752427 and 5 more]; DLAT [PMID 3174635, 9045657, 9765290, 9765291, 10727444, 13181903 and 4 more]; DLD [PMID 1429740, 1542694, 2188967, 2914958, 3174635, 7918575 and 22 more]; DLST [PMID 1542694, 2188967, 8076640, 9727038, 9765290, 9765291 and 12 more]; PDHA1, PDHB [PMID 3174635, 9045657, 9765290, 9765291, 10727444, 12372595 and 7 more]; SDHA, SDHB, SDHC, SDHD [PMID 6945861, 8682198, 9765290, 9765291, 10727444, 13181903 and 16 more].
Each of QH2, FADH2 is consumed under control of SDHA, SDHB, SDHC, SDHD.
Coenzyme A is consumed under control of DHTKD1, DLAT, DLD, DLST, PDHA1, PDHB, SUCLG1, SUCLG2.
acetyl-CoA is consumed under control of CS.
Each of water, L-glutamine is consumed under control of GLS2.
Each of hydron, NAD(+), NADH is consumed under control of MDH1.
succinyl-CoA is consumed under control of SUCLG1, SUCLG2.
ATP is consumed under control of PC.
succinic acid is consumed under control of SDHA, SDHB, SDHC, SDHD, SUCLG1, SUCLG2.
FAD is consumed under control of SDHA, SDHB, SDHC, SDHD [PMID 6945861].
hydrogencarbonate is consumed under control of PC [PMID 4826475, 6548474, 9585002, 9597748, 10229653, 12437512 and 4 more].
fumaric acid is consumed under control of FH, SDHA, SDHB, SDHC, SDHD.
ammonium is consumed under control of GLUD1 [PMID 429360, 753382, 11903050, 12054821].
oxaloacetic acid is consumed under control of CS, MDH1.
citric acid is consumed under control of ACO1 [PMID 1946430, 8041788, 16407072, 25550467]; ACO2.
(S)-malic acid is consumed under control of FH, MDH1.
isocitric acid is consumed under control of ACO2, IDH1, IDH2, IDH3A, IDH3B, IDH3G.
2-oxoglutaric acid is consumed under control of D2HGDH, DHTKD1, DLD, DLST, GLUD1, IDH1, L2HGDH.
cis-aconitic acid is consumed under control of ACO2.
pyruvic acid is consumed under control of DLAT, DLD, PC, PDHA1, PDHB.
coenzyme Q10 is consumed under control of SDHA, SDHB, SDHC, SDHD [PMID 8682198, 14249115, 14946179, 15652751, 15987702, 16143825 and 7 more].
Each of QH2, FADH2 is used to produce FAD, coenzyme Q10, succinic acid.
Coenzyme A is used to produce acetyl-CoA, succinyl-CoA.
acetyl-CoA is used to produce Coenzyme A, citric acid.
Each of water, L-glutamine is used to produce L-glutamic acid, ammonia.
Each of hydron, NADH is used to produce (S)-malic acid, NAD(+).
succinyl-CoA is used to produce Coenzyme A, succinic acid.
Each of ATP, hydrogencarbonate is used to produce ADP, oxaloacetic acid, phosphate(3-).
succinic acid is used to produce FADH2, QH2, fumaric acid, succinyl-CoA.
NAD(+) is used to produce NADH, hydron, oxaloacetic acid.
Each of FAD, coenzyme Q10 is used to produce FADH2, QH2, fumaric acid.
fumaric acid is used to produce (S)-malic acid, FAD, coenzyme Q10, succinic acid.
ammonium is used to produce L-glutamic acid.
oxaloacetic acid is used to produce (S)-malic acid, Coenzyme A, NAD(+), citric acid.
citric acid is used to produce cis-aconitic acid, isocitric acid.
(S)-malic acid is used to produce NADH, fumaric acid, hydron, oxaloacetic acid.
isocitric acid is used to produce 2-oxoglutaric acid, cis-aconitic acid.
2-oxoglutaric acid is used to produce (R)-2-hydroxyglutaric acid, (S)-2-hydroxyglutaric acid, 2-hydroxyglutaric acid, L-glutamic acid, isocitric acid, succinyl-CoA.
cis-aconitic acid is used to produce citric acid, isocitric acid.
pyruvic acid is used to produce ADP, acetyl-CoA, oxaloacetic acid, phosphate(3-).
ACO1 controls production of isocitric acid.
ACO2 controls production of cis-aconitic acid, citric acid, isocitric acid.
CS controls production of Coenzyme A, citric acid.
D2HGDH controls production of (R)-2-hydroxyglutaric acid.
Each of DHTKD1, DLST controls production of succinyl-CoA.
Each of DLAT, PDHA1, PDHB controls production of acetyl-CoA.
DLD controls production of acetyl-CoA, succinyl-CoA.
FH controls production of (S)-malic acid, fumaric acid.
GLS2 controls production of L-glutamic acid; ammonia [PMID 17267261].
GLUD1 controls production of L-glutamic acid.
IDH1 controls production of 2-oxoglutaric acid, isocitric acid.
Each of IDH2, IDH3A, IDH3B, IDH3G controls production of 2-oxoglutaric acid.
L2HGDH controls production of 2-hydroxyglutaric acid [PMID 25800467].
MDH1 controls production of (S)-malic acid, NAD(+), NADH, hydron, oxaloacetic acid.
PC controls production of ADP, oxaloacetic acid, phosphate(3-).
Each of SDHA, SDHB, SDHC, SDHD controls production of FADH2, QH2, coenzyme Q10, fumaric acid, succinic acid; FAD [PMID 6945861].
Each of SUCLG1, SUCLG2 controls production of Coenzyme A, succinic acid, succinyl-CoA.
QH2 reacts with FADH2, fumaric acid.
Coenzyme A reacts with 2-oxoglutaric acid, pyruvic acid, succinic acid.
Each of acetyl-CoA, NADH reacts with oxaloacetic acid.
water reacts with L-glutamine.
hydron reacts with NADH, oxaloacetic acid.
succinyl-CoA reacts with phosphate(3-).
ATP reacts with hydrogencarbonate, pyruvic acid.
succinic acid reacts with FAD, coenzyme Q10.
NAD(+) reacts with (S)-malic acid.
FAD reacts with coenzyme Q10.
hydrogencarbonate reacts with pyruvic acid.
FADH2 reacts with fumaric acid.
ammonium reacts with 2-oxoglutaric acid.
MPC1 controls transport of the chemical pyruvic acid.
Found in complexes with one another: DLAT, DLD, PDHA1, PDHB [PMID 11752427, 11795479, 14681455, 16436377, 19081061, 19240034 and 2 more].
Found in complexes with one another: DHTKD1, DLD, DLST [PMID 29211711].
Found in complexes with one another: SDHA, SDHB, SDHC, SDHD [PMID 11803021, 14681455, 30030361].
Found in complexes with one another: IDH3A, IDH3B, IDH3G [PMID 14555658, 14681455, 28098230, 28139779].
Found in complexes with one another: SUCLG1, SUCLG2 [PMID 14681455, 15234968, 32627745].

Genes (28): ACO1, ACO2, CS, D2HGDH, DHTKD1, DLAT, DLD, DLST, FH, GLS2, GLUD1, IDH1, IDH2, IDH3A, IDH3B, IDH3G, L2HGDH, MDH1, MPC1, PC, PDHA1, PDHB, SDHA, SDHB, SDHC, SDHD, SUCLG1, SUCLG2
Small molecules (31): (R)-2-hydroxyglutaric acid; (S)-2-hydroxyglutaric acid; (S)-malic acid; 2-hydroxyglutaric acid; 2-oxoglutaric acid; ADP; ATP; Coenzyme A; FAD; FADH2; L-glutamic acid; L-glutamine; NAD(+); NADH; QH2; acetyl-CoA; ammonia; ammonium; cis-aconitic acid; citric acid; coenzyme Q10; fumaric acid; hydrogencarbonate; hydron; isocitric acid; oxaloacetic acid; phosphate(3-); pyruvic acid; succinic acid; succinyl-CoA; water